Organism: Homo sapiens

Ligands in cell-cell communication lists:
CCL13 (C-C motif chemokine 13): listed by Baccin 2019 (via LIANA), CellChatDB (via LIANA), CellChatDB v2, CellPhoneDB (via LIANA), CellPhoneDB v5, CellTalkDB, Cellinker (via LIANA), ConnectomeDB2025, EMBRACE (via LIANA), ICELLNET (via LIANA), ICELLNET v2, LIANA consensus, LRdb, NicheNet v1, NicheNet v2, OmniPath ligrecextra, Pavlicev 2017, Ramilowski 2015, connectomeDB2020, iTALK; CCL signalling; secreted signaling; Signaling by Chemokines; ligand-receptor; Chemokine: CC; secreted ligand; literature supported; stimulation; cytokine; PMID 26740381, 24218476, 22633458, 10699158, 9405404, 16189514
CCL2 (C-C motif chemokine 2): listed by Baccin 2019 (via LIANA), CellChatDB (via LIANA), CellChatDB v2, CellPhoneDB (via LIANA), CellPhoneDB v5, CellTalkDB, Cellinker (via LIANA), ConnectomeDB2025, ICELLNET (via LIANA), ICELLNET v2, LIANA consensus, LRdb, NicheNet v1, NicheNet v2, OmniPath ligrecextra, Pavlicev 2017, Ramilowski 2015, Raredon 2019, connectomeDB2020, iTALK; CCL signalling; secreted signaling; Signaling by Chemokines; ligand-receptor; Chemokine: CC; secreted ligand; literature supported; cytokine; CCL; PMID 26740381, 24218476, 22633458, 10699158, 9364936, 9405404, 16189514
CCL11 (Eotaxin): listed by CellChatDB (via LIANA), CellChatDB v2, CellPhoneDB (via LIANA), CellPhoneDB v5, CellTalkDB, Cellinker (via LIANA), ConnectomeDB2025, EMBRACE (via LIANA), ICELLNET (via LIANA), ICELLNET v2, LIANA consensus, LRdb, NicheNet v1, NicheNet v2, OmniPath ligrecextra, Pavlicev 2017, Ramilowski 2015, connectomeDB2020, iTALK; CCL signalling; secreted signaling; Signaling by Chemokines; ligand-receptor; Chemokine: CC; secreted ligand; literature supported; cytokine; PMID 26740381, 24218476, 22633458, 10699158, 9405404, 25297873
CCL14 (C-C motif chemokine 14): listed by CellChatDB (via LIANA), CellChatDB v2, CellPhoneDB (via LIANA), CellPhoneDB v5, CellTalkDB, Cellinker (via LIANA), ConnectomeDB2025, ICELLNET (via LIANA), ICELLNET v2, LIANA consensus, LRdb, NicheNet v1, NicheNet v2, OmniPath ligrecextra, Pavlicev 2017, Ramilowski 2015, Raredon 2019, connectomeDB2020, iTALK; CCL signalling; secreted signaling; Signaling by Chemokines; ligand-receptor; Chemokine: CC; secreted ligand; literature supported; cytokine; CCL; PMID 26740381, 24218476, 22633458, 9660793, 9405404
CCL4 (C-C motif chemokine 4): listed by CellChatDB (via LIANA), CellChatDB v2, CellPhoneDB (via LIANA), CellPhoneDB v5, CellTalkDB, Cellinker (via LIANA), ConnectomeDB2025, EMBRACE (via LIANA), ICELLNET (via LIANA), ICELLNET v2, LIANA consensus, LRdb, NicheNet v1, NicheNet v2, OmniPath ligrecextra, Pavlicev 2017, Ramilowski 2015, connectomeDB2020, iTALK; CCL signalling; secreted signaling; Signaling by Chemokines; ligand-receptor; Chemokine: CC; secreted ligand; inferred from the human pair; literature supported; cytokine; PMID 26740381, 24218476, 22633458, 10699158, 9405404, 29637711
CCL5 (C-C motif chemokine 5): listed by CellChatDB (via LIANA), CellChatDB v2, CellPhoneDB (via LIANA), CellPhoneDB v5, CellTalkDB, Cellinker (via LIANA), ConnectomeDB2025, EMBRACE (via LIANA), ICELLNET (via LIANA), ICELLNET v2, LIANA consensus, LRdb, NicheNet v1, NicheNet v2, OmniPath ligrecextra, Pavlicev 2017, Ramilowski 2015, connectomeDB2020, iTALK; CCL signalling; secreted signaling; Signaling by Chemokines; ligand-receptor; Chemokine: CC; secreted ligand; literature supported; cytokine; PMID 26740381, 24218476, 22633458, 10699158, 9405404, 25297873, 16189514
CCL7 (C-C motif chemokine 7): listed by CellChatDB (via LIANA), CellChatDB v2, CellPhoneDB (via LIANA), CellPhoneDB v5, CellTalkDB, Cellinker (via LIANA), ConnectomeDB2025, EMBRACE (via LIANA), ICELLNET (via LIANA), ICELLNET v2, LIANA consensus, LRdb, NicheNet v1, NicheNet v2, OmniPath ligrecextra, Pavlicev 2017, Ramilowski 2015, connectomeDB2020, iTALK; CCL signalling; secreted signaling; Signaling by Chemokines; ligand-receptor; Chemokine: CC; secreted ligand; literature supported; cytokine; PMID 26740381, 24218476, 22633458, 10699158, 9364936, 9405404
CCL8 (C-C motif chemokine 8): listed by Baccin 2019 (via LIANA), CellChatDB (via LIANA), CellChatDB v2, CellPhoneDB (via LIANA), CellPhoneDB v5, CellTalkDB, Cellinker (via LIANA), ConnectomeDB2025, ICELLNET (via LIANA), ICELLNET v2, LIANA consensus, LRdb, NicheNet v1, NicheNet v2, OmniPath ligrecextra, Pavlicev 2017, Ramilowski 2015, connectomeDB2020, iTALK; CCL signalling; secreted signaling; Signaling by Chemokines; ligand-receptor; Chemokine: CC; secreted ligand; literature supported; stimulation; cytokine; PMID 26740381, 24218476, 22633458, 10699158, 9405404
CCL3 (C-C motif chemokine 3): listed by CellChatDB (via LIANA), CellChatDB v2, CellPhoneDB (via LIANA), CellPhoneDB v5, CellTalkDB, Cellinker (via LIANA), ConnectomeDB2025, ICELLNET (via LIANA), ICELLNET v2, LIANA consensus, LRdb, NicheNet v1, NicheNet v2, OmniPath ligrecextra, Pavlicev 2017, Ramilowski 2015, connectomeDB2020, iTALK; CCL signalling; secreted signaling; Signaling by Chemokines; ligand-receptor; Chemokine: CC; secreted ligand; inferred from the human pair; literature supported; predicted; cytokine; PMID 26740381, 24218476, 22633458, 10699158, 9405404
CCL22 (C-C motif chemokine 22): listed by Baccin 2019 (via LIANA), CellChatDB (via LIANA), CellChatDB v2, CellTalkDB, Cellinker (via LIANA), ConnectomeDB2025, ICELLNET (via LIANA), ICELLNET v2, LIANA consensus, LRdb, NicheNet v1, NicheNet v2, OmniPath ligrecextra, Pavlicev 2017, connectomeDB2020; CCL signalling; secreted signaling; Chemokine: CC; secreted ligand; predicted; PMID 26740381, 22633458, 10699158, 25297873, 29637711
CCL28 (C-C motif chemokine 28): listed by Baccin 2019 (via LIANA), CellPhoneDB (via LIANA), CellTalkDB, Cellinker (via LIANA), ConnectomeDB2025, EMBRACE (via LIANA), LIANA consensus, LRdb, NicheNet v1, NicheNet v2, OmniPath ligrecextra, Ramilowski 2015, connectomeDB2020, iTALK; secreted ligand; literature supported; predicted; stimulation; cytokine; PMID 28843907, 10781587
CCL17 (C-C motif chemokine 17): listed by CellChatDB (via LIANA), CellChatDB v2, CellTalkDB, Cellinker (via LIANA), ConnectomeDB2025, ICELLNET (via LIANA), ICELLNET v2, LIANA consensus, LRdb, NicheNet v1, NicheNet v2, Pavlicev 2017, connectomeDB2020; CCL signalling; secreted signaling; Chemokine: CC; secreted ligand; predicted; PMID 26740381, 22633458, 10699158, 25297873
CCL25 (C-C motif chemokine 25): listed by CellTalkDB, Cellinker (via LIANA), EMBRACE (via LIANA), LIANA consensus, LRdb, NicheNet v1, NicheNet v2, OmniPath ligrecextra, Ramilowski 2015, connectomeDB2020, iTALK; secreted ligand; literature supported; predicted; stimulation; cytokine; PMID 10706668
CCL27 (C-C motif chemokine 27): listed by CellPhoneDB (via LIANA), CellTalkDB, Cellinker (via LIANA), LIANA consensus, LRdb, NicheNet v1, NicheNet v2, OmniPath ligrecextra, Ramilowski 2015, connectomeDB2020, iTALK; secreted ligand; literature supported; predicted; cytokine; PMID 10725697, 11821900, 10725696
CCL19 (C-C motif chemokine 19): listed by CellTalkDB, Cellinker (via LIANA), LIANA consensus, LRdb, NicheNet v1, NicheNet v2, OmniPath ligrecextra, Ramilowski 2015, connectomeDB2020, iTALK; secreted ligand; literature supported; predicted; stimulation; cytokine; PMID 10706668, 16189514
CCL3L1 (C-C motif chemokine 3-like 1): listed by CellChatDB (via LIANA), CellChatDB v2, CellPhoneDB (via LIANA), Cellinker (via LIANA), ConnectomeDB2025, ICELLNET (via LIANA), ICELLNET v2, LIANA consensus, LRdb, connectomeDB2020; CCL signalling; secreted signaling; Chemokine: CC; secreted ligand; PMID 26740381, 22633458, 25297873, 10699158
CCL21 (C-C motif chemokine 21): listed by CellTalkDB, LIANA consensus, LRdb, NicheNet v1, NicheNet v2, OmniPath ligrecextra, Ramilowski 2015, connectomeDB2020, iTALK; secreted ligand; literature supported; predicted; stimulation; cytokine; PMID 10706668, 16713569
CCL24 (C-C motif chemokine 24): listed by CellChatDB (via LIANA), CellChatDB v2, CellTalkDB, Cellinker (via LIANA), ICELLNET (via LIANA), ICELLNET v2, LIANA consensus, LRdb, NicheNet v2; CCL signalling; secreted signaling; Chemokine: CC; PMID 26740381, 22633458, 10699158
CCL3L3: listed by CellTalkDB, NicheNet v1, NicheNet v2, OmniPath ligrecextra, Ramilowski 2015, connectomeDB2020, iTALK; secreted ligand; literature supported; predicted; cytokine; PMID 10364178, 10699158, 25297873, 22633458, 26740381, 29637711
CCL23 (C-C motif chemokine 23): listed by CellTalkDB, ICELLNET (via LIANA), ICELLNET v2, LIANA consensus, LRdb, NicheNet v2; Chemokine: CC; PMID 22633458, 10699158
CCL26 (C-C motif chemokine 26): listed by CellChatDB (via LIANA), CellChatDB v2, Cellinker (via LIANA), LIANA consensus, NicheNet v2; CCL signalling; secreted signaling; PMID 26740381
CCL4L1 (C-C motif chemokine 4-like): listed by Cellinker (via LIANA), ICELLNET (via LIANA), ICELLNET v2, LIANA consensus, NicheNet v2; Chemokine: CC; PMID 22633458
CCL4L2: listed by NicheNet v2, OmniPath ligrecextra; PMID 29637711, 22633458
APP (Amyloid-beta precursor protein): listed by NicheNet v1; predicted
CCL1 (C-C motif chemokine 1): listed by NicheNet v2
CXCL10 (C-X-C motif chemokine 10): listed by ConnectomeDB2025; PMID 33801414

Receptor: ACKR2
Protein name: Atypical chemokine receptor 2